Relations of Homo sapiens SLC14A2 in Recon X, through Pathway Commons
These relations were computed from reaction records, so a cited paper may support only one of the underlying steps.

SLC14A2 catalyses a step that follows the step catalysed by AQP9 [PMID 2490366, 8063771, 8559252, 8806637, 9341168, 9733774 and 8 more]; ARG1 [PMID 1008818, 2490366, 8063771, 8559252, 8806637, 9341168 and 6 more]; LPO [PMID 2490366, 8063771, 8559252, 8806637, 9341168, 10600166 and 6 more]; PRDX6 [PMID 2490366, 8063771, 8559252, 8806637, 9341168, 10600166 and 6 more].
SLC14A2 catalyses a step that precedes the step catalysed by AQP9 [PMID 2490366, 8063771, 8559252, 8806637, 9341168, 9733774 and 8 more]; LPO [PMID 2490366, 8063771, 8559252, 8806637, 9341168, 10600166 and 6 more]; PRDX6 [PMID 2490366, 8063771, 8559252, 8806637, 9341168, 10600166 and 6 more].
SLC14A2 controls transport of the chemical urea [PMID 2490366, 7989337, 8063771, 8559252, 8647271, 8806637 and 14 more].